Chorismate biosynthesis in Crocosphaera subtropica (strain ATCC 51142 / BH68) (Cyanothece sp. (strain ATCC 51142))

Class: Metabolic intermediate biosynthesis

Sub-pathway: chorismate from D-erythrose 4-phosphate and phosphoenolpyruvate
Step 2 of 7: 3-dehydroquinate synthase, gene aroB (cce_4440), UniProt B1WUD4, EC 4.2.3.4
  7-phospho-2-dehydro-3-deoxy-D-arabino-heptonate = 3-dehydroquinate + phosphate [RHEA:21968]
  Cofactors: Co(2+), Zn(2+), NAD(+)
  Location: Cytoplasm
  Function: Catalyzes the conversion of 3-deoxy-D-arabino-heptulosonate 7-phosphate (DAHP) to dehydroquinate (DHQ).
  Evidence for the pathway: by sequence model
Step 4 of 7: Shikimate dehydrogenase (NADP(+)), gene aroE (cce_4473), UniProt B1WUG7, EC 1.1.1.25
  shikimate + NADP(+) = 3-dehydroshikimate + NADPH + H(+) [RHEA:17737]
  Function: Involved in the biosynthesis of the chorismate, which leads to the biosynthesis of aromatic amino acids. Catalyzes the reversible NADPH linked reduction of 3-dehydroshikimate (DHSA) to yield shikimate (SA).
  Evidence for the pathway: by sequence model
Step 6 of 7: 3-phosphoshikimate 1-carboxyvinyltransferase, gene aroA (cce_1781), UniProt B1WZH9, EC 2.5.1.19
  3-phosphoshikimate + phosphoenolpyruvate => 5-O-(1-carboxyvinyl)-3-phosphoshikimate + phosphate [RHEA:21256]
  Location: Cytoplasm
  Function: Catalyzes the transfer of the enolpyruvyl moiety of phosphoenolpyruvate (PEP) to the 5-hydroxyl of shikimate-3-phosphate (S3P) to produce enolpyruvyl shikimate-3-phosphate and inorganic phosphate.
  Evidence for the pathway: by sequence model
Step 7 of 7: Chorismate synthase, gene aroC (cce_4200), UniProt B1WRV7, EC 4.2.3.5
  5-O-(1-carboxyvinyl)-3-phosphoshikimate = chorismate + phosphate [RHEA:21020]
  Cofactors: FMNH2
  Evidence for the pathway: by sequence model
